MNXR202822: reaction in the MetaNetX namespace

Reaction: N-(acetyl)-sphing-4-enine + a 1,2-diacyl-sn-glycero-3-phospho-L-serine = 1-O-acyl-N-(acetyl)-sphing-4-enine + a 1-acyl-sn-glycero-3-phospho-L-serine
Not balanced or not checked.
Compounds:
- N-(acetyl)-sphing-4-enine (MNXM1107513; chebi:46979), C20H39NO3, charge 0, SMILES CCCCCCCCCCCCC/C=C/[C@@H](O)[C@H](CO)NC(C)=O
- a 1,2-diacyl-sn-glycero-3-phospho-L-serine (MNXM1108038; chebi:57262), C8H11NO10P*2, charge -1, SMILES [*]C(=O)OC[C@H](COP(=O)([O-])OC[C@H]([NH3+])C(=O)[O-])OC([*])=O
- 1-O-acyl-N-(acetyl)-sphing-4-enine (MNXM150100; chebi:84483), C21H38NO4*, charge 0, SMILES [*]C(=O)OC[C@H](NC(C)=O)[C@H](O)/C=C/CCCCCCCCCCCCC
- a 1-acyl-sn-glycero-3-phospho-L-serine (MNXM733045; chebi:64379), C7H12NO9P*, charge -1, SMILES [*]C(=O)OC[C@@H](O)COP(=O)([O-])OC[C@H]([NH3+])C(=O)[O-]

The same reaction in each source database:
- Rhea 78351: a 1,2-diacyl-sn-glycero-3-phospho-L-serine + N-(acetyl)-sphing-4-enine = 1-O-acyl-N-(acetyl)-sphing-4-enine + a 1-acyl-sn-glycero-3-phospho-L-serine
